Automatic matches of the figure's words to Homo sapiens gene names (unchecked): VEGFA, YY1, KDR, FLT1, FLT4

Caption: Schematic diagram of the mechanism that YY1 promotes angiogenesis in HCC by activating VEGFA transcription. Secretion of VEGFA stimulated by YY1 promoted phosphorylation level of VEGFR2 in endothelial cells, which activated VEGFR2 associated angiogenesis signaling pathway.
Paper: YY1 Promotes Endothelial Cell-Dependent Tumor Angiogenesis in Hepatocellular Carcinoma by Transcriptionally Activating VEGFA. Wendong Yang, et al. Front Oncol. 2019;9:1187. PMC6868052, F7
Pathway figure: Schematic diagram of the mechanism that YY1 promotes angiogenesis in HCC by activating VEGFA transcription
